Reaction: FMNH2 + methanesulfinate + O2 = FMN + methanesulfonate + H(+) + H2O
Mass and charge balanced.
Compounds:
- FMNH2 (MNXM1107623; chebi:57618), C17H21N4O9P, charge -2, SMILES CC1=C(C)C=C2C(=C1)NC1=C(NC(=O)NC1=O)N2C[C@H](O)[C@H](O)[C@H](O)COP(=O)([O-])[O-]
- methanesulfinate (MNXM148351; chebi:133603), CH3O2S, charge -1, SMILES [H]C([H])([H])S(=O)[O-]
- O2 (MNXM735438; chebi:15379), O2, charge 0, SMILES O=O
- FMN (MNXM1364148; chebi:58210), C17H18N4O9P, charge -3, SMILES CC1=C(C)C=C2C(=C1)N=C1C(=O)[N-]C(=O)N=C1N2C[C@H](O)[C@H](O)[C@H](O)COP(=O)([O-])[O-]
- methanesulfonate (MNXM1485; chebi:25224), CH3O3S, charge -1, SMILES [H]C([H])([H])S(=O)(=O)[O-]
- H(+) (MNXM1; mnx:PROTON), H, charge 1, SMILES [H+]
- H2O (WATER; mnx:WATER), H2O, charge 0, SMILES [H]O[H]

The same reaction in each source database:
- MetaCyc: methanesulfinate + dioxygen + FMNH2 => methanesulfonate + H2O + FMN + H+
- Rhea: methanesulfinate + FMNH2 + O2 = methanesulfonate + FMN + H2O + H(+)

Names: dimethylsulfone monooxygenase
EC numbers: 1.14.14.35 (dimethylsulfone monooxygenase)
Source identifiers: MetaCyc RXN-14710, Rhea 50720
MetaNetX MNXR196821
